Chlorfenvinphos
Homo sapiens, Comparative Toxicogenomics Database, MeSH D002709

Chlorfenvinphos results in decreased activity of protein:
- ACHE (PMID 33844597)

Chlorfenvinphos metabolite affects the activity of protein:
- TP53 (PMID 35435491)

Interactions in context:
- asoxime chloride inhibits the reaction [Chlorfenvinphos results in decreased activity of ACHE protein] (PMID 8783813)
- HLo 7 inhibits the reaction [Chlorfenvinphos results in decreased activity of ACHE protein] (PMID 8783813)
- Obidoxime Chloride inhibits the reaction [Chlorfenvinphos results in decreased activity of ACHE protein] (PMID 8783813)
- pralidoxime inhibits the reaction [Chlorfenvinphos results in decreased activity of ACHE protein] (PMID 8783813)
- [Chlorfenvinphos co-treated with ethion co-treated with Linuron] results in increased expression of CYP3A4 mRNA (PMID 25028461)
- [Chlorfenvinphos co-treated with ethion co-treated with Linuron] results in increased activity of NR1I2 protein (PMID 25028461)
